Regulon: HexR regulon
Organism: Alteromonas macleodii 'Deep ecotype'
Source: RegPrecise 3
Regulator type: Transcription factor
Regulation mode: repressor (activator)
Size: 18 genes in 10 operons
Method: comparative genomics reconstruction; positions are relative to the first gene's start codon
Biological process: Central carbohydrate metabolism
Effector: 2-keto-3-deoxy-6-phosphogluconate
Regulator family: RpiR
Regulator locus tag: MADE_01243
Regulog: HexR - Alteromonadales

Regulated operons:
- pckA. Site: TTGTAATTAATTTACAA at -152 (score 5.3). Genes: pckA (MADE_03951): Phosphoenolpyruvate carboxykinase [ATP] (EC 4.1.1.49).
- cpsA-manC. Site: CTGTAATAAAATTACAA at -254 (score 5.5). Genes: cpsA (MADE_02480): Capsular polysaccharide synthesis enzyme CpsA, sugar transferase; manC (MADE_02481): Mannose-1-phosphate guanylyltransferase (GDP) (EC 2.7.7.22).
- bkdA1-bkdA2-bkdB. Site: TTGTAATTTAATTACAT at -276 (score 5.8). Genes: bkdA1 (MADE_01954): Branched-chain alpha-keto acid dehydrogenase, E1 component, alpha subunit (EC 1.2.4.4); bkdA2 (MADE_01955): Branched-chain alpha-keto acid dehydrogenase, E1 component, beta subunit (EC 1.2.4.4); bkdB (MADE_01956): Dihydrolipoamide acyltransferase component of branched-chain alpha-keto acid dehydrogenase complex (EC 2.3.1.168).
- gapA-aldE. Site: ACGTAATTTATTTTCAT at -42 (score 4.7). Genes: gapA (MADE_01250): NAD-dependent glyceraldehyde-3-phosphate dehydrogenase (EC 1.2.1.12); aldE (MADE_01249): Predicted aldose 1-epimerase.
- ppc. Site: CTGAAATTAAATTACAA at -224 (score 5.2). Genes: ppc (MADE_00742): Phosphoenolpyruvate carboxylase (EC 4.1.1.31).
- glgP. Site: CTGTAATTAAATTACGT at -24 (score 5.5). Genes: glgP (MADE_02552): Glycogen phosphorylase (EC 2.4.1.1).
- pykA. Site: CTGTAATAAAATTACGT at -98 (score 5.4). Genes: pykA (MADE_01242): Pyruvate kinase (EC 2.7.1.40).
- ppsA. Site: GTGTAATTTTATTACAA at -254 (score 5.3). Genes: ppsA (MADE_02382): Phosphoenolpyruvate synthase (EC 2.7.9.2).
- zwf-pgl-edd-glk-eda. Sites: ATGTAATTTTTTGACAA at -203 (score 4.6); TTGTAATTTTACTACAT at -108 (score 5.5). Genes: zwf (MADE_01244): Glucose-6-phosphate 1-dehydrogenase (EC 1.1.1.49); pgl (MADE_01245): 6-phosphogluconolactonase (EC 3.1.1.31), eukaryotic type; edd (MADE_01246): Phosphogluconate dehydratase (EC 4.2.1.12); glk (MADE_01247): Glucokinase (EC 2.7.1.2); eda (MADE_01248): 2-dehydro-3-deoxyphosphogluconate aldolase (EC 4.1.2.14).
- hexR. Sites: ATGTAGTAAAATTACAA at -193 (score 5.5); TTGTCAAAAAATTACAT at -98 (score 4.6). Genes: hexR (MADE_01243): Central carbohydrate metabolism transcription regulator HexR, RpiR family.
